Pathway figure: Comprehensive and High Resolution Genome-wide Response of p53 to Stress
Paper: A Comprehensive and High Resolution Genome-wide Response of p53 to Stress. Gue Su Chang, et al. Cell Rep. ;8(2):514-527. PMC4113076, F7
Candidate Homo sapiens genes, from OCR of the figure and alias matching: XPC, DDB2, MED21, FTL, KDM5C, OGT, POLH, PCNA, SDF4, RBM14, PLK3, UTP3, MDM2, RARA, RAD51C, SESN2, SDC4, MTBP, ABCD3, RRM2B, TRAF4, GATC

Caption: (A) Known IPA (Ingenuity Pathway Analysis) DNA repair network of gene/protein (nodes) interactions (edges). Nodes are colored shades red or green to reflect fold changes (increased and decreased, respectively) in p53 occupancy upon UV treatment. Relative change in Pol II occupancy in the gene body is marked by yellow/cyan-shaded (up/down) halos encompassing the nodes. Gray indicates that a p53/RE was not assigned to these genes.(B) Browser shot of the POLH gene, displaying UV-induced p53 binding at an RE that contains a SNP as a common variant. The lower panel displays a blow-up of the bound p53 RE, identifying the location of the rs9333500 SNP at 7th G position.
